A drug

Properties
* Formula: C6H14FO3P
* Exact mass: 184.0665
* Mol weight: 184.15

Efficacy
* Acetylcholinesterase inhibitor, Butyrylcholinesterase inhibitor (ophthalmic)

Targets
* ACHE
* BCHE

Pathways of the targets
* Cholinergic synapse (hsa04725)

Class
* Neuropsychiatric agent
* DG01595  Cholinesterase inhibitor
* DG01593  Acetylcholinesterase inhibitor
* DG01594  Butyrylcholinesterase inhibitor
* Ophthalmic agent
* DG03201  Intraocular pressure lowering agent

This drug is Isoflurophate.
KEGG drug D00043
Also called: Fluostigmine; Floropryl (TN)

Classification
* Anatomical Therapeutic Chemical (ATC) classification > S SENSORY ORGANS > S01 OPHTHALMOLOGICALS > S01E ANTIGLAUCOMA PREPARATIONS AND MIOTICS > S01EB Parasympathomimetics > S01EB07 Fluostigmine
* Drug groups > Neuropsychiatric agent > DG01595  Cholinesterase inhibitor > DG01593  Acetylcholinesterase inhibitor
* Drug groups > Neuropsychiatric agent > DG01595  Cholinesterase inhibitor > DG01594  Butyrylcholinesterase inhibitor
* Drug groups > Ophthalmic agent > DG03201  Intraocular pressure lowering agent
* Target-based classification of drugs > Enzymes > Hydrolases (EC3) > Carboxylic-ester hydrolases > ACHE
* Target-based classification of drugs > Enzymes > Hydrolases (EC3) > Carboxylic-ester hydrolases > BCHE

Comment
* Reversible cholinesterase inhibitor
* Same as: C00202
* ATC code: S01EB07

Cross-references
* CAS: 55-91-4
* PubChem: 7847111
* ChEBI: 17941
* LigandBox: D00043
* J-GLOBAL: J4.564K
